# benzoate/salicylate 1-O-methyltransferase
KEGG ortholog K21484
Symbol: BSMT1
EC: 2.1.1.273, 2.1.1.274

Functional classification:
KEGG Orthology (KO) > Not Included in Pathway or Brite > Unclassified: metabolism > Enzymes with EC numbers
Enzymes > 2. Transferases > 2.1  Transferring one-carbon groups > 2.1.1  Methyltransferases > 2.1.1.273  benzoate O-methyltransferase
Enzymes > 2. Transferases > 2.1  Transferring one-carbon groups > 2.1.1  Methyltransferases > 2.1.1.274  salicylate 1-O-methyltransferase

Genes in model organisms:
Arabidopsis thaliana (thale cress): BSMT1, NAMT1, AT5G04380, AT5G66430

References:
Chen F et al. An Arabidopsis thaliana gene for methylsalicylate biosynthesis, identified by a biochemical genomics approach, has a role in defense. Plant J 36:577-88 (2003) PMID:14617060
